A compound

## Properties
Formula: C37H45NO6
Exact mass: 599.3247
Mol weight: 599.75

## Classification
Natural toxins > Fungal toxins > Mycotoxins > Indole diterpene alkaloids

Name of this compound: Penitrem E
KEGG compound C20597

## Cross-references
CAS: 78213-66-8
PubChem: 254741166
ChEBI: 190264
